EC 3.4.22.59: caspase-6 (BRENDA) (part 2 of 3)
Reaction: strict requirement for Asp at position P1 and has a preferred cleavage sequence of Val-Glu-His-Asp-/-

Eguchi, R.; Tone, S.; Suzuki, A.; Fujimori, Y.; Nakano, T.; Kaji, K.; Ohta, T. Possible involvement of caspase-6 and -7 but not caspase-3 in the regulation of hypoxia-induced apoptosis in tube-forming endothelial cells (2009), Exp. Cell Res., 315, 327-335.
Organisms: Homo sapiens
Natural substrates and products: possible involvement of caspase-6 and -7 but not caspase-3 in the regulation of hypoxia-induced apoptosis in tube-forming endothelial cells, caspase-6 is responsible for DNA ladder formation durirng hypoxia, overview
Inhibitors (-): carbobenzyloxy-VAD-fluoromethyl ketone (i.e. zVAD-fmk, a broad-spectrum caspase inhibitor, which inhibits activation of caspase-6 and caspase-3, but not of caspase-7); carbobenzyloxy-LEHD-fluoromethyl ketone specifically inhibits initiator caspase-9 upstream of caspase-3 and caspase-3 activation, but fails to inhibit caspase-6 and caspase-7 activation; SB203580 (a p38 inhibitor, also inhibits activation of caspase-6, caspase-3, and caspase-7)
Source tissue: endothelial cell (HUVECs are isolated from human umbilical cord)

Warby, S.C.; Doty, C.N.; Graham, R.K.; Carroll, J.B.; Yang, Y.Z.; Singaraja, R.R.; Overall, C.M.; Hayden, M.R. Activated caspase-6 and caspase-6-cleaved fragments of huntingtin specifically colocalize in the nucleus (2008), Hum. Mol. Genet., 17, 2390-2404.
Organisms: Mus musculus, Mus musculus YAC128
Protein: YAC128 mice [Mus musculus, Mus musculus YAC128]
Natural substrates and products: huntingtin + H2O -> ? (cleavage at the capase-6 consensus sequence at amino acid 586 in the nucleus, proteolysis of mutant huntingtin is crucial to the development of Huntington disease. Cell stress induced by staurosporine results in the nuclear translocation and activation of caspase-6 and increased cleavage of huntingtin, overview. Differential localization of different endogenous caspase-cleaved huntingtin fragments in perinuclear and nuclear regions, overview) [Mus musculus, Mus musculus YAC128]; caspase-6 is a key caspase known to play both initiator and effector roles in programmed cell death, excessive activation of the enzyme is an early marker of neuronal dysfunction and implicated in the pathogenesis of Huntington disease, Alzheimer's disease and other forms of cognitive impairment [Mus musculus, Mus musculus YAC128]
Substrates and products: huntingtin + H2O -> ? (cleavage at the capase-6 consensus sequence at amino acid 586, a position 586 mutant of huntingtin is not cleaved by caspase-6, mutational caspase cleavage site analysis of huntingtin, overview) [Mus musculus, Mus musculus YAC128]; VEID-7-amido-4-trifluoromethylcoumarin + H2O -> VEID + 7-amino-4-trifluoromethylcoumarin [Mus musculus, Mus musculus YAC128]
Activators (+): cell stress induced by staurosporine results in the nuclear translocation and activation of caspase-6 [Mus musculus]
Localisation: cytoplasm (endogenous caspase-6 zymogen is cytoplasmic and nuclear) [Mus musculus]; cell stress induced by staurosporine results in the nuclear translocation and activation of caspase-6 [Mus musculus]; nucleus (endogenous caspase-6 zymogen is cytoplasmic and nuclear) [Mus musculus]; perinuclear space (caspase-6 is distinctly co-localized with gamma-tubulin) [Mus musculus]
Source tissue: brain [Mus musculus]; corpus striatum [Mus musculus]; neuron (striatal, primary) [Mus musculus]
Post-translational modification: proteolytic modification [Mus musculus]
Application: diagnostics (excessive activation of caspase-6 is an early marker of neuronal dysfunction and implicated in the pathogenesis of Huntington disease, Alzheimer's disease and other forms of cognitive impairment) [Mus musculus]

Rust, C.; Wild, N.; Bernt, C.; Vennegeerts, T.; Wimmer, R.; Beuers, U. Bile acid-induced apoptosis in hepatocytes is caspase-6-dependent (2009), J. Biol. Chem., 284, 2908-2916.
Organisms: Homo sapiens, Rattus norvegicus
Protein: Sprague-Dawley rats [Rattus norvegicus]
Natural substrates and products: bile acid-induced apoptosis, e.g. by glycochenodeoxycholic acid, in hepatocytes is caspase-6-dependent. Caspase-6 appears to play an important regulatory role in the promotion of bile acid-induced apoptosis as part of a feedback loop. Inhibition of caspase-9 reduces glycochenodeoxycholic acid-induced activation of caspase-6, whereas inhibition of caspase-6 reduces activation of caspase-8 placing caspase-6 between caspase-9 and caspase-8 [Homo sapiens, Rattus norvegicus]; procaspase-3 + H2O -> caspase-3 + ? [Homo sapiens, Rattus norvegicus]; procaspase-8 + H2O -> caspase-8 + ? (activation) [Homo sapiens, Rattus norvegicus]
Substrates and products: procaspase-8 + H2O -> caspase-8 + ? [Homo sapiens, Rattus norvegicus]
Activators (+): glycochenodeoxycholic acid induces activation of caspase-6, which is inhibited by inhibition of caspase-9 [Homo sapiens, Rattus norvegicus]
Inhibitors (-): carbobenzyloxy-LEHD-fluoromethyl ketone [Homo sapiens, Rattus norvegicus]; carbobenzyloxy-VEID-fluoromethyl ketone [Homo sapiens, Rattus norvegicus]; N-carbobenzyloxy-IETD-fluoromethyl ketone [Homo sapiens, Rattus norvegicus]
Specific activity: quantification of apoptosis in hepatocytes, overview [Rattus norvegicus]
Source tissue: HEP-3B cell (a human hepatoma cell line expressing the sodium taurocholate cotransporting polypeptide, Ntcp) [Homo sapiens]; Hep-G2 cell (transfected with Ntcp, sodium taurocholate cotransporting polypeptide) [Homo sapiens]; hepatocyte [Homo sapiens]; hepatocyte (primary) [Rattus norvegicus]; Huh-7 cell (a human hepatoma cell line expressing the sodium taurocholate cotransporting polypeptide, Ntcp) [Homo sapiens]; liver [Homo sapiens, Rattus norvegicus]
Post-translational modification: proteolytic modification (caspase-6 is activated by caspase-9) [Homo sapiens, Rattus norvegicus]
Variants: downregulation of caspase-6 by siRNA reduces bile acid-induced apoptosis and caspase-8 activation in Hep-G2-Ntcp cells [Homo sapiens]

Watanabe, C.; Shu, G.L.; Zheng, T.S.; Flavell, R.A.; Clark, E.A. Caspase 6 regulates B cell activation and differentiation into plasma cells (2008), J. Immunol., 181, 6810-6819.
Organisms: Mus musculus, Mus musculus C57BL/6
Protein: C57BL/6 mice [Mus musculus, Mus musculus C57BL/6]
Natural substrates and products: caspase 6 is an effector caspase in apoptosis pathways and regulates B cell activation and differentiation into plasma cells by modifying cell cycle entry, Casp6 is cleaved after B cell activation [Mus musculus, Mus musculus C57BL/6]
Source tissue: B-lymphocyte [Mus musculus]
Post-translational modification: proteolytic modification (Casp6 is cleaved after B cell activation) [Mus musculus]
Variants: proliferation and cell death are not enhanced in Casp6 KO B cells, immunoresponses, overview. B cells from Casp6 knockout mice examined ex vivo have more cells in G1 than wild-type B cells, and mitogen-induced G1 entry of Casp6 KO B cells is much faster than that of wild-type B cells. Even so, S phase entry and proliferation are not increased in Casp6 KO B cells. Rather than proliferating, activated Casp6 KO B cells preferentially differentiate into syndecan-1+ plasma cells and produce Abs. In Casp6 KO mice compared with wild-type mice, serum levels of IgG1, IgG2a, and IgG2b are increased and Ag-specific Ab responses are also enhanced along with increased percentages of syndecan-1+ plasma cells [Mus musculus]
Names used: Casp6 [Mus musculus]

Chu, W.; Rothfuss, J.; Chu, Y.; Zhou, D.; Mach, R.H. Synthesis and in vitro evaluation of sulfonamide isatin Michael acceptors as small molecule inhibitors of caspase-6 (2009), J. Med. Chem., 52, 2188-2191.
Organisms: Homo sapiens
Natural substrates and products: huntingtin + H2O -> huntingtin peptide fragments (a key step in the onset of Huntingtons disease is the caspase-6 mediated cleavage of the protein huntingtin into toxic fragments)
Substrates and products: huntingtin + H2O -> huntingtin peptide fragments
Inhibitors (-): 1-(3,4-dichlorobenzyl)-5-(morpholin-4-ylsulfonyl)-1H-indole-2,3-dione (slight inhibition); 1-benzyl-5-(thiomorpholin-4-ylsulfonyl)-1H-indole-2,3-dione; 5-(azetidin-1-ylsulfonyl)-1-benzyl-1H-indole-2,3-dione; 5-(morpholin-4-ylsulfonyl)-1H-indole-2,3-dione (slight inhibition); Ac-Val-Glu-Ile-Asp-CHO; development and synthesis of nonpeptidic caspase-6 inhibitors, overview. No inhibition of caspase-6 by Ac-IETD-CHO, Ac-YVAD-CHO, and Ac-DEVD-CHO; sulfonamide isatin Michael acceptors (small molecule inhibitors of caspase-6); [1-(3,4-dichlorobenzyl)-2-oxo-5-(piperidin-1-ylsulfonyl)-1,2-dihydro-3H-indol-3-ylidene]propanedinitrile; [1-(3,4-dichlorobenzyl)-2-oxo-5-(pyrrolidin-1-ylsulfonyl)-1,2-dihydro-3H-indol-3-ylidene]propanedinitrile; [1-(3,4-dichlorobenzyl)-2-oxo-5-(thiomorpholin-4-ylsulfonyl)-1,2-dihydro-3H-indol-3-ylidene]propanedinitrile; [1-(3,4-dichlorobenzyl)-5-(morpholin-4-ylsulfonyl)-2-oxo-1,2-dihydro-3H-indol-3-ylidene]propanedinitrile; [1-(4-methoxybenzyl)-2-oxo-5-(piperidin-1-ylsulfonyl)-1,2-dihydro-3H-indol-3-ylidene]propanedinitrile; [1-(4-methoxybenzyl)-2-oxo-5-(pyrrolidin-1-ylsulfonyl)-1,2-dihydro-3H-indol-3-ylidene]propanedinitrile; [1-(4-methoxybenzyl)-2-oxo-5-(thiomorpholin-4-ylsulfonyl)-1,2-dihydro-3H-indol-3-ylidene]propanedinitrile; [1-(4-methoxybenzyl)-5-(morpholin-4-ylsulfonyl)-2-oxo-1,2-dihydro-3H-indol-3-ylidene]propanedinitrile; [1-benzyl-2-oxo-5-(piperidin-1-ylsulfonyl)-1,2-dihydro-3H-indol-3-ylidene]propanedinitrile; [1-benzyl-2-oxo-5-(pyrrolidin-1-ylsulfonyl)-1,2-dihydro-3H-indol-3-ylidene]propanedinitrile; [1-benzyl-2-oxo-5-(thiomorpholin-4-ylsulfonyl)-1,2-dihydro-3H-indol-3-ylidene]propanedinitrile; [1-benzyl-5-(morpholin-4-ylsulfonyl)-2-oxo-1,2-dihydro-3H-indol-3-ylidene]propanedinitrile; [5-(azetidin-1-ylsulfonyl)-1-(3,4-dichlorobenzyl)-2-oxo-1,2-dihydro-3H-indol-3-ylidene]propanedinitrile; [5-(azetidin-1-ylsulfonyl)-1-(4-methoxybenzyl)-2-oxo-1,2-dihydro-3H-indol-3-ylidene]propanedinitrile; [5-(azetidin-1-ylsulfonyl)-1-benzyl-2-oxo-1,2-dihydro-3H-indol-3-ylidene]propanedinitrile
IC50: 0.000151 mM for [1-benzyl-2-oxo-5-(thiomorpholin-4-ylsulfonyl)-1,2-dihydro-3H-indol-3-ylidene]propanedinitrile; 0.000156 mM for [5-(azetidin-1-ylsulfonyl)-1-benzyl-2-oxo-1,2-dihydro-3H-indol-3-ylidene]propanedinitrile; 0.000188 mM for [1-(4-methoxybenzyl)-2-oxo-5-(thiomorpholin-4-ylsulfonyl)-1,2-dihydro-3H-indol-3-ylidene]propanedinitrile; 0.000197 mM for [5-(azetidin-1-ylsulfonyl)-1-(4-methoxybenzyl)-2-oxo-1,2-dihydro-3H-indol-3-ylidene]propanedinitrile; 0.00023 mM for [1-(3,4-dichlorobenzyl)-2-oxo-5-(thiomorpholin-4-ylsulfonyl)-1,2-dihydro-3H-indol-3-ylidene]propanedinitrile; 0.000241 mM for [1-benzyl-2-oxo-5-(pyrrolidin-1-ylsulfonyl)-1,2-dihydro-3H-indol-3-ylidene]propanedinitrile; 0.00028 mM for [5-(azetidin-1-ylsulfonyl)-1-(3,4-dichlorobenzyl)-2-oxo-1,2-dihydro-3H-indol-3-ylidene]propanedinitrile; 0.000325 mM for [1-benzyl-2-oxo-5-(piperidin-1-ylsulfonyl)-1,2-dihydro-3H-indol-3-ylidene]propanedinitrile; 0.000358 mM for [1-(4-methoxybenzyl)-2-oxo-5-(pyrrolidin-1-ylsulfonyl)-1,2-dihydro-3H-indol-3-ylidene]propanedinitrile; 0.000425 mM for [1-benzyl-5-(morpholin-4-ylsulfonyl)-2-oxo-1,2-dihydro-3H-indol-3-ylidene]propanedinitrile; 0.000453 mM for [1-(4-methoxybenzyl)-5-(morpholin-4-ylsulfonyl)-2-oxo-1,2-dihydro-3H-indol-3-ylidene]propanedinitrile; 0.000468 mM for [1-(3,4-dichlorobenzyl)-2-oxo-5-(pyrrolidin-1-ylsulfonyl)-1,2-dihydro-3H-indol-3-ylidene]propanedinitrile; 0.000545 mM for [1-(4-methoxybenzyl)-2-oxo-5-(piperidin-1-ylsulfonyl)-1,2-dihydro-3H-indol-3-ylidene]propanedinitrile; 0.000568 mM for [1-(3,4-dichlorobenzyl)-2-oxo-5-(piperidin-1-ylsulfonyl)-1,2-dihydro-3H-indol-3-ylidene]propanedinitrile; 0.000592 mM for [1-(3,4-dichlorobenzyl)-5-(morpholin-4-ylsulfonyl)-2-oxo-1,2-dihydro-3H-indol-3-ylidene]propanedinitrile; 0.00128 mM for 1-benzyl-5-(thiomorpholin-4-ylsulfonyl)-1H-indole-2,3-dione; 0.0015 mM for 1-(3,4-dichlorobenzyl)-5-(morpholin-4-ylsulfonyl)-1H-indole-2,3-dione (above); 0.002 mM for 5-(morpholin-4-ylsulfonyl)-1H-indole-2,3-dione (above); 0.00983 mM for 5-(azetidin-1-ylsulfonyl)-1-benzyl-1H-indole-2,3-dione

Klaiman, G.; Petzke, T.L.; Hammond, J.; Leblanc, A.C. Targets of caspase-6 activity in human neurons and Alzheimer disease (2008), Mol. Cell. Proteomics, 7, 1541-1555.
Organisms: Homo sapiens
Natural substrates and products: alpha-actinin-4 + H2O -> ?; alpha-drebrin + H2O -> ?; alpha-spinophilin + H2O -> ?; alpha-tubulin + H2O -> ?; annexin V + H2O -> ?; beta-actin + H2O -> ?; capping protein alpha + H2O -> ?; cofilin I + H2O -> ?; eukaryotic elongation factor 1 + H2O -> ?; ezrin + H2O -> ?; glial fibrillary acidic protein + H2O -> ?; glyceraldehyde-3-phosphate dehydrogenase + H2O -> ?; heat shock protein gp96 precursor + H2O -> ?; Hsp90alpha + H2O -> ?; inhibitor-2 of protein phosphatase 2A + H2O -> ?; inorganic pyrophosphatase + H2O -> ?; caspase-6 activation occurs early in Alzheimer's disease and sometimes precedes the clinical manifestation of the disease in aged individuals. Early and neuritic activation of caspase-6 in Alzheimer disease can disrupt the cytoskeleton network of neurons, resulting in impaired neuronal structure and function in the absence of cell death. Proteomics analysis of caspase-6-mediated cleavage of human neuronal proteins, cleavage site determinations and cleavage specificity, overview; neurolysin + H2O -> ?; prolyl endopeptidase + H2O -> ?; protein 14-3-3epsilon + H2O -> ?; protein 14-3-3zeta + H2O -> ?; Rab GDP dissociation factor inhibitor alpha + H2O -> ?; valosin-containing protein + H2O -> ?
Substrates and products: Ac-Val-Glu-Ile-Asp-7-amido-4-trifluoromethylcoumarin + H2O -> Ac-Val-Glu-Ile-Asp + 7-amino-4-trifluoromethylcoumarin
Source tissue: neuron (primary neurons, active caspase-6 is localized in neuritic plaques, in neuropil threads, and in neurofibrillary tangles containing neurons that are not morphologically apoptotic in nature)
Temperature optimum: 37 °C (assay at)
Names used: Csp6

Chan, Y.W.; Chen, Y.; Poon, R.Y. Generation of an indestructible cyclin B1 by caspase-6-dependent cleavage during mitotic catastrophe (2009), Oncogene, 28, 170-183.
Organisms: Homo sapiens
Natural substrates and products: cyclin B1 + H2O -> truncated cyclin B1 + ? (overriding the G2 DNA damage checkpoint permits precocious entry into mitosis that ultimately leads to mitotic catastrophe, caused by caffeine. Mitotic catastrophe is manifested by an unscheduled activation of CDK1, caspase activation and apoptotic cell death. Cyclin B1 is required for mitotic catastrophe, but is also cleaved into a 35 kDa protein by a caspase-dependent mechanism during the process, overview; product: expression of the truncated product enhanced cell death); lamin A + H2O -> ? (specific cleavage by caspase-6)
Substrates and products: cyclin B1 + H2O -> truncated cyclin B1 + ? (cleavage occurs after Asp123 in the motif ILVD123k, mutation of this motif to D123N attenuates the cleavage, cleavage still occurred in the control D160N mutant; product: lacking part of the NH2-terminal regulatory domain including the destruction box sequence); poly(ADP-ribose) polymerase + H2O -> ?
Inhibitors (-): Ac-VEID-CHO (a caspase-6-specific inhibitor)
Source tissue: HeLa cell
Post-translational modification: proteolytic modification (activation through cleavage mainly by caspase-8, partly by caspase-2 and caspase-9)
Subunits: cyclin B1 migrates anomalously on SDS-PAGE with 48 kDa predicted size versus 67 kDa experimental size

Beretta, F.; Bassani, S.; Binda, E.; Verpelli, C.; Bello, L.; Galli, R.; Passafaro, M. The GluR2 subunit inhibits proliferation by inactivating Src-MAPK signalling and induces apoptosis by means of caspase 3/6-dependent activation in glioma cells (2009), Eur. J. Neurosci., 30, 25-34.
Organisms: Homo sapiens
Source tissue: U-87MG cell
Subunits: x * 35000, Western blot analysis, small subunit (15000) resulting from cleavage at Asp194
Molecular weight: 35000 Da (x * 35000, Western blot analysis, small subunit (15000) resulting from cleavage at Asp194)
Names used: caspase 6

Baumgartner, R.; Meder, G.; Briand, C.; Decock, A.; Darcy, A.; Hassiepen, U.; Morse, R.; Renatus, M. The crystal structure of caspase-6, a selective effector of axonal degeneration (2009), Biochem. J., 423, 429-439.
Organisms: Homo sapiens
Protein: CASP6 (P55212)
Substrates and products: N-acetyl-Asp-Glu-Val-Asp-7-amido-4-methylcoumarin + H2O -> N-acetyl-Asp-Glu-Val-Asp + 7-amino-4-methylcoumarin; N-acetyl-Asp-Glu-Val-Asp-7-amido-4-trifluoromethylcoumarin + H2O -> N-acetyl-Asp-Glu-Val-Asp + 7-amino-4-trifluoromethylcoumarin; N-acetyl-Asp-Leu-Asn-Asp-7-amido-4-methylcoumarin + H2O -> N-acetyl-Asp-Leu-Asn-Asp + 7-amino-4-methylcoumarin; N-acetyl-Asp-Val-Val-Asp-7-amido-4-methylcoumarin + H2O -> N-acetyl-Asp-Val-Val-Asp + 7-amino-4-methylcoumarin; N-acetyl-Ile-Val-Leu-Asp-7-amido-4-methylcoumarin + H2O -> N-acetyl-Ile-Val-Leu-Asp + 7-amino-4-methylcoumarin; N-acetyl-Thr-Glu-Val-Asp-7-amido-4-methylcoumarin + H2O -> N-acetyl-Thr-Glu-Val-Asp + 7-amino-4-methylcoumarin; N-acetyl-Val-Glu-His-Asp-7-amido-4-methylcoumarin + H2O -> N-acetyl-Val-Glu-His-Asp + 7-amino-4-methylcoumarin; N-acetyl-Val-Glu-Ile-Asp-7-amido-4-methylcoumarin + H2O -> N-acetyl-Val-Glu-Ile-Asp + 7-amino-4-methylcoumarin
KM: 0.0134 mM for N-acetyl-Val-Glu-Ile-Asp-7-amido-4-methylcoumarin; 0.087 mM for N-acetyl-Asp-Glu-Val-Asp-7-amido-4-trifluoromethylcoumarin; 0.126 mM for N-acetyl-Asp-Glu-Val-Asp-7-amido-4-methylcoumarin; 0.246 mM for N-acetyl-Val-Glu-His-Asp-7-amido-4-methylcoumarin
kcat: 1 s-1 for N-acetyl-Ile-Val-Leu-Asp-7-amido-4-methylcoumarin; 3.2 s-1 for N-acetyl-Asp-Glu-Val-Asp-7-amido-4-trifluoromethylcoumarin; 3.6 s-1 for N-acetyl-Val-Glu-Ile-Asp-7-amido-4-methylcoumarin; 5.5 s-1 for N-acetyl-Asp-Glu-Val-Asp-7-amido-4-methylcoumarin; 6 s-1 for N-acetyl-Thr-Glu-Val-Asp-7-amido-4-methylcoumarin; 43 s-1 for N-acetyl-Val-Glu-His-Asp-7-amido-4-methylcoumarin
kcat/KM: 2.53 mM-1 s-1 for N-acetyl-Ile-Val-Leu-Asp-7-amido-4-methylcoumarin; 37 mM-1 s-1 for N-acetyl-Asp-Glu-Val-Asp-7-amido-4-trifluoromethylcoumarin; 44 mM-1 s-1 for N-acetyl-Asp-Glu-Val-Asp-7-amido-4-methylcoumarin; 175 mM-1 s-1 for N-acetyl-Val-Glu-His-Asp-7-amido-4-methylcoumarin; 270 mM-1 s-1 for N-acetyl-Val-Glu-Ile-Asp-7-amido-4-methylcoumarin; 295 mM-1 s-1 for N-acetyl-Thr-Glu-Val-Asp-7-amido-4-methylcoumarin
Variants: C163A (active site residue)
Subunits: homodimer (2 * 32183.5, mass spectrometry, dimer: 63070, multi-angle light scattering, 58000, ultracentrifugation, after proteolytic maturation each subunit of the active enzyme is a two-chain molecule consisting of the p18 (19668.1 Da, residues 24-179) and p11 (12563.5 Da, residues 194-293), mass spectrometry)
Molecular weight: 58000 Da (ultracentrifugation); 63070 Da (multi-angle light scattering)
Crystal structure: sitting drop vapour diffusion method
Cloning: a His-tagged version (residues 24-293) expressed in Escherichia coli
Purification: immobilized metal ion affinity chromatography (Ni2+), hydrophobic interaction chromatography, gel filtration
Names used: caspase-6

Soares, J.; Lowe, M.M.; Jarstfer, M.B. The catalytic subunit of human telomerase is a unique caspase-6 and caspase-7 substrate (2011), Biochemistry, 50, 9046-9055.
Organisms: Homo sapiens
Natural substrates and products: human telomerase + H2O -> ? (caspase-6 cleaves human telomerase, hTERT, during apoptosis in cultured cells)
Substrates and products: human telomerase + H2O -> ? (caspase-6 cleaves human telomerase, hTERT, at residues D129 and D637, generation of three major proteolytic fragments, cleavage site determination using caspase-6 resistant substrate mutants D129A, D637A, and D129A/D637A, overview)
Inhibitors (-): Z-VAD-fluoromethylketone (a Pan caspase inhibitor); Z-VEID-fluoromethylketone (a caspase-6 inhibitor)
Function: evolution (the caspase-cleavage motifs in teleomerases from old world monkeys and apes, and the caspase-6 sites appear conserved in all primates); physiological function (telomerase can inhibit or activate apoptosis depending upon cell type and experimental conditions, mechanism for telomerase downregulation through caspase-mediated cleavage)
Source tissue: HEK-293T cell; JURKAT cell; K-562 cell
Variants: D129A (site-directed mutagenesis, inactive mutant); E637A (site-directed mutagenesis, inactive mutant); generation of stable caspase-6 knockdown cell lines using K562 cells. Mutations at residues D442, D444, D516, D768, and D936 do not prevent cleavage in vitro
pH optimum: 7.2 (assay at)
Temperature optimum: 37 °C (assay at)

Lee, A.W.; Champagne, N.; Wang, X.; Su, X.D.; Goodyer, C.; Leblanc, A.C. Alternatively spliced caspase-6B isoform inhibits the activation of caspase-6A (2010), J. Biol. Chem., 285, 31974-31984.
Organisms: Homo sapiens
Substrates and products: Ac-VEID-4-trifluoromethylcoumarin 7-amide + H2O -> Ac-VEID + 7-amino-4-trifluoromethylcoumarin
Activators (+): RCasp1 (mediates increased self-processing of pro-Casp6a into its active subunits)
Inhibitors (-): alternatively spliced caspase-6B isoform inhibits the proteolytic self-activation of caspase-6A in vitro and in cells. But purified bacterially expressed recombinant pro-Casp6b does not possess catalytic activity and does not inhibit the active form of Casp6a
Function: the pro-Casp6b protein resulting from CASP6beta translation lacks part of the pro-domain and part of the large p20 subunit of pro-Casp6a; physiological function (alternatively spliced caspase-6B isoform inhibits the activation of caspase-6A. Pro-Casp6b can negatively regulate pro-Casp6a activation in neurons and prevent Casp6a-mediated axonal degeneration. Pro-Casp6b inhibits RCasp1-mediated processing of Pro-Casp6a in vitro)
Source tissue: BE(2)-M17 cell; brain (temporal cortex, frontal cortex, and cerebellar tissues); HCT-116 cell; HEK-293T cell; MC-IXC cell; MCF-7 cell; neuron
Post-translational modification: proteolytic modification (pro-forms of caspase-6 isozymes need to be proteolytically self-activated. RCasp1-mediated increased processing of pro-Casp6a, while pro-Casp6b inhibits pro-Casp6a activationinto its active subunits)
Variants: C163A (catalytically inactive mutant pro-Casp6aC163A)
Subunits: x * 34000, pro-Casp6a, SDS-PAGE, x * 23000, pro-Casp6b, SDS-PAGE
Molecular weight: 23000 Da (x * 34000, pro-Casp6a, SDS-PAGE, x * 23000, pro-Casp6b, SDS-PAGE); 34000 Da (x * 34000, pro-Casp6a, SDS-PAGE, x * 23000, pro-Casp6b, SDS-PAGE)
pH optimum: 7.4 (assay at)
Temperature optimum: 37 °C (assay at)
Cloning: the CASP6 gene generates an alternatively spliced transcript known as CASP6beta in addition to the CASP6alpha transcript that encodes pro-Casp6a. Individual expression of His-tagged pro-Casp6b and of catalytic mutant pro-Casp6aC163A in Escherichia coli strain BL21(DE3), Expression of pro-Casp6b from the pCep4beta construct in SK-N-SH cells
Purification: recombinant His-tagged pro-Casp6b from Escherichia coli strain BL21(DE3) by nickel affinity chromatography, recombinant catalytic mutant pro-Casp6aC163A from Escherichia coli strain BL21(DE3)
Names used: caspase-6A; caspase-6B; VEIDase

Mueller, I.; Lamers, M.B.; Ritchie, A.J.; Park, H.; Dominguez, C.; Munoz-Sanjuan, I.; Maillard, M.; Kiselyov, A. A new apo-caspase-6 crystal form reveals the active conformation of the apoenzyme (2011), J. Mol. Biol., 410, 307-315.
Organisms: Homo sapiens
Protein: CASP6 (P55212)
Substrates and products: Z-VEID-R110 + H2O -> 2 Z-VEID + R110 (caspase-6 recognition peptide covalently linked to two amine groups of the fluorescent dye rhodamine 110, fluorogenic assay)
Inhibitors (-): Ac-VEID-CHO (a reversible caspase-6 inhibitor, enzyme-inhibitor complex structure, overview)
Function: physiological function (caspase-6 is a key component in the pathway of neurodegenerative diseases such as Alzheimer's disease and Huntington's diseases)
Subunits: active canonical conformation of the apoenzyme apo-caspase-6, comparison to the apostructure of pH-inactivated caspase-6,crystal structure analysis, overview. Caspase-6 subunits p20 and p10 comprise residues 24179 and 194293, respectively
pH optimum: caspase-6 activity is optimal around neutral pH and is almost entirely lost at pH 5.0 and below
Crystal structure: recombinant caspase-6 comprising residues 24179 and 194293 after self-cleavage of the zymogen, overall structure of the four caspase-6 p202/p102 tetramers in the asymmetric unit, and caspase-6 in complex with inhibitor Ac-VEID-CHO, hanging-drop vapor diffusion method, mixing of 0.001 ml protein solution containing 20 mM sodium acetate, pH 5.5, 50 mM NaCl, and 0.5 mM Tris(hydroxypropyl)phosphine with 0.001 ml of reservoir solution consisting of 3.3 M sodium nitrate, 0.1 M Tris, pH 7.4, 0.5% ethyl acetate, and 5 mM Tris(hydroxypropyl)phosphine, and microseeding, 1 week, 20°C, X-ray diffraction structure determination and analysis at 2.53 A resolution, molecular replacement, structure comparisons, overview
Cloning: expression of His-tagged apo-caspase-6 and caspase-6 in Escherichia coli
Purification: recombinant His-tagged apo-caspase-6 and caspase-6 from Escherichia coli by nickel affinity chromatography and gel filtration

Mintzer, R.; Ramaswamy, S.; Shah, K.; Hannoush, R.N.; Pozniak, C.D.; Cohen, F.; Zhao, X.; Plise, E.; Lewcock, J.W.; Heise, C.E. A whole cell assay to measure caspase-6 activity by detecting cleavage of lamin a/c (2012), PLoS ONE, 7, e30376.
Organisms: Homo sapiens, Mus musculus, Mus musculus C57BL/6
Natural substrates and products: lamin A + H2O -> ? [Mus musculus, Homo sapiens, Mus musculus C57BL/6]; lamin c + H2O -> ? [Mus musculus, Homo sapiens, Mus musculus C57BL/6]; development of an assay method for specifically detecting caspase-6 activity in an intact cell environment, evaluation of a 384-well whole-cell chemiluminescent ELISA assay that monitors the proteolytic degradation of endogenously expressed lamin A/C during the early stages of caspase-dependent apoptosis, overview [Mus musculus, Homo sapiens, Mus musculus C57BL/6]
Substrates and products: (Ac-VEID)2-Rh110 + H2O -> ? [Homo sapiens]
Inhibitors (-): Ac-DEVD-CHO [Homo sapiens]; Ac-IETD-CHO [Homo sapiens]; Ac-VEID-CHO [Homo sapiens]; Q-VD-OPH (a Pan caspase inhibitor) [Homo sapiens]; Z-DEVD-fluoromethylketone [Homo sapiens]; Z-VAD-fluoromethylketone [Homo sapiens]; Z-VEID-fluoromethylketone [Homo sapiens]
IC50: 0.0000162 mM for Ac-VEID-CHO (pH 7.2, 37°C, recombinant enzyme) [Homo sapiens]; 0.0000305 mM for Ac-DEVD-CHO (pH 7.2, 37°C, recombinant enzyme) [Homo sapiens]; 0.0000532 mM for Ac-IETD-CHO (pH 7.2, 37°C, recombinant enzyme) [Homo sapiens]; 0.0001286 mM for Z-VEID-fluoromethylketone (pH 7.2, 37°C, recombinant enzyme) [Homo sapiens]; 0.0004023 mM for Z-DEVD-fluoromethylketone (pH 7.2, 37°C, recombinant enzyme) [Homo sapiens]; 0.002112 mM for Z-VAD-fluoromethylketone (pH 7.2, 37°C, recombinant enzyme) [Homo sapiens]
Function: physiological function (caspase-6 is a cysteinyl protease implicated in neurodegenerative conditions including Alzheimer's and Huntington's diseases) [Homo sapiens]
Expression: up-regulated (staurosporine induces caspase-6) [Homo sapiens]
Source tissue: commercial preparation (active recombinant caspase-6) [Homo sapiens]; neuroblastoma cell [Homo sapiens]; SK-N-AS cell [Homo sapiens]
Variants: generation of knockout mice by using a construct for targeting the C57BL/6 caspase-6 locus in ES cells. lamin A/C degradation is markedly reduced in fibroblasts extracted from caspase-6 knock-out mice relative to fibroblasts from wild type mice [Mus musculus]
pH optimum: 7.2 (assay at) [Homo sapiens]
Temperature optimum: 37 °C (assay at) [Homo sapiens]
Application: drug development (the enzyme is a target for therapeutic intervention in Alzheimer's and Huntington's diseases) [Homo sapiens]

Graham, R.K.; Ehrnhoefer, D.E.; Hayden, M.R. Caspase-6 and neurodegeneration (2011), Trends Neurosci., 34, 646-656.
Organisms: Homo sapiens
Natural substrates and products: CBP + H2O -> ?; NF-kappaB + H2O -> ?; pro-caspase-2 + H2O -> caspase-2 + ?; pro-caspase-3 + H2O -> caspase-3 + ?; pro-caspase-8 + H2O -> caspase-8 + ?; tau protein + H2O -> ?
Substrates and products: CBP + H2O -> ? (i.e. cAMP response element binding binding protein)
Activators (+): activation of CASP6 in response to ischemia-induced injury. Activation by proteolytic self-cleavage, during activation, the N-terminal prodomain is removed by cleavage at a TETD site. Double cleavage in an unstructured linker region at a DVVD and a TEVD site gives rise to a large 20-kDa and a small 10-kDa subunit. The two large p20 and two small p10 subunits then assemble to form the active CASP6 complex
Function: physiological function (caspase-6 is an end-stage executioner caspase with an important role in nuclear apoptosis by cleaving the nuclear structural protein NuMA and the lamin proteins, which induces nuclear shrinkage and fragmentation. Roles for CASP6 in neurodegenerative diseases, including Huntington disease and Alzheimer disease, signaling pathway leading to activation of caspases and neurodegeneration in Huntington disease, overview. Caspase cleavage of proteins involved in autophagic pathways also occurs and may contribute to the reduction in protein clearance observed in some neurodegenerative diseases. Caspase-6 cleaves also caspases-2, 3 and 8. Role of caspase-6 in neurodegeneration, overview. Activation of CASP6 as a crucial step in the pathogenesis of stroke, activation of CASP6 in response to ischemia-induced injury)
Source tissue: brain (caspase-6 is elevated in Huntington disease brain, active caspase-6 is present in post mortem brains of Huntington and Alzheimer disease subjects that do not yet display apoptotic morphology)
Post-translational modification: proteolytic modification (activation by proteolytic self-cleavage, during activation, the N-terminal prodomain is removed by cleavage at a TETD site. Double cleavage in an unstructured linker region at a DVVD and a TEVD site gives rise to a large 20-kDa and a small 10-kDa subunit. The two large p20 and two small p10 subunits then assemble to form the active CASP6 complex)
Subunits: dimer (2 * 34000, isozyme pro-caspase-6alpha, SDS-PAGE); activation by proteolytic self-cleavage, during activation, the N-terminal prodomain is removed by cleavage at a TETD site. Double cleavage in an unstructured linker region at a DVVD and a TEVD site gives rise to a large 20-kDa and a small 10-kDa subunit. The two large p20 and two small p10 subunits then assemble to form the active CASP6 complex
Molecular weight: 34000 Da (2 * 34000, isozyme pro-caspase-6alpha, SDS-PAGE)
Application: drug development (selective inhibitors of caspase-6 may have therapeutic potential for various neurodegenerative disorders)
Names used: Casp6

Cho, J.H.; Lee, P.Y.; Son, W.C.; Chi, S.W.; Park, B.C.; Kim, J.H.; Park, S.G. Identification of the novel substrates for caspase-6 in apoptosis using proteomic approaches (2013), BMB Rep., 46, 588-593.
Organisms: Homo sapiens
Protein: CASP6 (P55212)
Natural substrates and products: actin + H2O -> ?; alpha-tubulin + H2O -> ?; ezrin + H2O -> ?; GEP100 + H2O -> ?; herpesvirus associated ubiquitin-specific protease + H2O -> ?; kinesin5B + H2O -> ?; lamin A/C + H2O -> ?; CLK3, alcohol dehydrogenase 4 and malate dehydrogenase 1B are not cleaved by caspase-6; partitioning-defective 3-like protein splice variant c + H2O -> ?; serologically defined colon cancer antigen 3 + H2O -> ?; vimentin + H2O -> ?
Inhibitors (-): Z-VEID-fluoromethylketone (specific inhibitor)
Source tissue: Hep-G2 cell
Variants: C163S (inactive)
Cloning: recombinant DELTA23 caspase-6 and DELTA23 caspase-6 mutant C163S with C-terminal His-tag are expressed in Escherichia coli BL21 codon plus (DE3) RIL cells
Purification: Ni-NTA agarose column chromatography
Names used: Cas6

Shahzidi, S.; Brech, A.; Sioud, M.; Li, X.; Suo, Z.; Nesland, J.M.; Peng, Q. Lamin A/C cleavage by caspase-6 activation is crucial for apoptotic induction by photodynamic therapy with hexaminolevulinate in human B-cell lymphoma cells (2013), Cancer Lett., 339, 25-32.
Organisms: Homo sapiens
Natural substrates and products: lamin A/C + H2O -> ?
Inhibitors (-): N-acetyl-L-alpha-aspartyl-L-alpha-glutamyl-N-[(2S)-1-carboxy-3-oxopropan-2-yl]-L-valinamide (pan-caspase inhibitor); Z-VE(OMe)ID(OMe)-fluoromethylketone (specific inhibitor)
Source tissue: DAUDI cell (B-cell lymphoma cell line); Ramos cell (B-cell lymphoma cell line)
Subunits: x * 15000, cleaved enzyme, SDS-PAGE
Molecular weight: 15000 Da (x * 15000, cleaved enzyme, SDS-PAGE)
Application: medicine (lamin A/C cleavage by caspase-6 is crucial for apoptotic induction by photodynamic therapy with hexaminolevulinate in human B-cell lymphoma cells)